Pathway figure: Epigenetic Mechanisms in Schizophrenia
Paper: Epigenetic Mechanisms in Schizophrenia. Kimberly R. Shorter, et al. Prog Biophys Mol Biol. ;118(0):1-7. PMC4631256, Figure 2
Automatic matches of the figure's words to Homo sapiens gene names (unchecked): BDNF, REST, MECP2

Caption: Activity-dependent NMDA signaling induces the CREB signaling pathway, which upregulates the expression of miR-132 and BDNF. Both NMDA signaling and miR-132 expression are significantly reduced in schizophrenia, and BDNF expression is dysregulated. MiR-132 inhibits multiple genes including DNMT3A, which causes hypermethylation and reduced gene expression of target genes, and MECP2, which regulates both DNA methyltransferase and histone modification activity. MECP2 also inhibits expression of the schizophrenia-associated miRNA miR-137, and inhibits BDNF expression via interaction with the transcriptional repressor REST.
